raraa (ZFIN:ZDB-GENE-980526-284)
Organism: Danio rerio
Type: Gene Ontology causal activity model

Annotated activities:
- raraa acts causally upstream of or within liver development [PMID 22982668]